Organism: Homo sapiens

Regulation collected from pathway and interaction resources:
1. Signalling regulators without a cited paper, each activates [this gene product]: CDC42BPA, PPP1R12A, ROCK1, ROCK2 [Wang]
2. AR (Androgen receptor) regulates transcription of [this gene product] [HTRIdb; PMID 20610535]

Intercellular roles and location: intracellular

Target: MYH8
Identifier: P13535
Protein name: Myosin-8